Curated chemical-gene interactions, Comparative Toxicogenomics Database
Organism: Mus musculus

Interactions in context:
- ADTRP protein affects the chemical synthesis of the compound (PMID 32152231)
- AIG1 protein affects the chemical synthesis of the compound (PMID 32152231)

Compound: 9-hydroxystearic acid (MeSH C070375)
